Possible Mus musculus genes, matched automatically to the figure's text: da, Por, It, H34, ap, Ve

Caption: The KEGG pathway map of GLP treats NASH. The red nodes within the predicted signaling pathway represent the targets relevant with the corresponding pathway.
Paper: Pharmacological Mechanism of Ganlu Powder in the Treatment of NASH Based on Network Pharmacology and Molecular Docking. Rui Gao, et al. Dis Markers. 2022;2022:7251450. PMC9259220, F7
Pathway figure: Pharmacological Mechanism of Ganlu Powder in the Treatment of NASH Based on Network Pharmacology and Molecular Docking
